Organism: Homo sapiens
Source: CORUM
Cell line: COS-7 cells
Purification: bioluminescence resonance energy transfer
Reference: PMID 17118796

Subunits (2):
- ADRB2 (adrenoceptor beta 2): Beta-2 adrenergic receptor
- GIPR (gastric inhibitory polypeptide receptor): Gastric inhibitory polypeptide receptor

Complex: ADRB2-GIPR complex
Functions: G protein-coupled receptor signaling pathway; cAMP-mediated signaling; gastric inhibitory peptide signaling pathway; adrenergic receptor signaling pathway
